Reaction: H2O + Hip-His-Leu <-> Hippurate + His-Leu (SABIO-RK)
MetaNetX Reaction: MNXR141501

Drosophila melanogaster: peptidyl-dipeptidase A (EC 3.4.15.1), Ance (Q10714). Source: Drosophila melanogaster angiotensin I-converting enzyme expressed in Pichia pastoris resembles the C domain of the mammalian homologue and does not require glycosylation for secretion and enzymic activity (PMID 8761461).
  Hip-His-Leu + H2O => Hippurate + His-Leu; rate law Michaelis-Menten; recombinant; pH 8.3, 37 °C; kcat/Km(Hip-His-Leu) 9e+04 M^-1 s^-1, kcat 155 s^-1, Km(Hip-His-Leu) 0.00174 M, concentration(unknown compound) 1.5e-10 M, concentration(Hip-His-Leu) 0.00033 to 0.004 M
  H2O + Hip-His-Leu => His-Leu + Hippurate
  H2O + Hip-His-Leu => His-Leu + Hippurate; inhibited by Captopril; rate law Inhibition; recombinant; pH 8.3, 37 °C; concentration(unknown compound) 5e-11 M, Ki(Captopril) 1.1e-09 M
  H2O + Hip-His-Leu => His-Leu + Hippurate; inhibited by Trandolaprilat; rate law Inhibition; recombinant; pH 8.3, 37 °C; concentration(unknown compound) 5e-11 M, Ki(Trandolaprilat) 1.4e-08 M
  H2O + Hip-His-Leu => His-Leu + Hippurate; inhibited by Lisinopril; rate law Inhibition; recombinant; pH 8.3, 37 °C; concentration(unknown compound) 5e-11 M, Ki(Lisinopril) 1.8e-08 M
  H2O + Hip-His-Leu => His-Leu + Hippurate; inhibited by Enalaprilat; rate law Inhibition; recombinant; pH 8.3, 37 °C; concentration(unknown compound) 5e-11 M, Ki(Enalaprilat) 2.5e-08 M
  H2O + Hip-His-Leu => His-Leu + Hippurate; inhibited by Fosinoprilat; rate law Inhibition; recombinant; pH 8.3, 37 °C; concentration(unknown compound) 5e-11 M, Ki(Fosinoprilat) 4.7e-08 M
  Hip-His-Leu + H2O => His-Leu + Hippurate; inhibited by Captopril
  Hip-His-Leu + H2O => His-Leu + Hippurate; inhibited by Trandolaprilat
  Hip-His-Leu + H2O => Hippurate + His-Leu; inhibited by Lisinopril
  Hip-His-Leu + H2O => His-Leu + Hippurate; inhibited by Enalaprilat
  H2O + Hip-His-Leu => Hippurate + His-Leu; inhibited by Fosinoprilat
Drosophila melanogaster: peptidyl-dipeptidase A (EC 3.4.15.1), Ance (Q10714). Source: The Drosophila melanogaster-related angiotensin-I-converting enzymes Acer and Ance--distinct enzymic characteristics and alternative expression during pupal development (PMID 9839949).
  H2O + Hip-His-Leu => His-Leu + Hippurate; recombinant; pH 8.3, 37 °C; kcat 723.4 ± 158.3 s^-1, concentration(Hip-His-Leu) 0.0002 to 0.01 M, Km(Hip-His-Leu) 0.00259 ± 0.00052 M, kcat/Km(Hip-His-Leu) 2.76e+05 ± 5000 M^-1 s^-1, concentration(unknown compound) 1e-09 M
Drosophila melanogaster: peptidyl-dipeptidase A (EC 3.4.15.1), Acer (Q9VLJ6). Source: The Drosophila melanogaster-related angiotensin-I-converting enzymes Acer and Ance--distinct enzymic characteristics and alternative expression during pupal development (PMID 9839949).
  Hip-His-Leu + H2O => Hippurate + His-Leu; recombinant; pH 8.3, 37 °C; concentration(Hip-His-Leu) 0.0002 to 0.01 M, kcat/Km(Hip-His-Leu) 1.5e+04 ± 6000 M^-1 s^-1, concentration(unknown compound) 3e-09 M, kcat 18.4 ± 2 s^-1, Km(Hip-His-Leu) 0.0012 ± 0.000145 M
  Hip-His-Leu + H2O => Hippurate + His-Leu; inhibited by Captopril; rate law Inhibition; recombinant; pH 8.3, 37 °C; Ki(Captopril) 2.67e-09 ± 1.16e-09 M, concentration(Hip-His-Leu) 0.0005 M, concentration(Captopril) 1e-10 to 5e-07 M, concentration(unknown compound) 1.7e-09 M
  H2O + Hip-His-Leu => Hippurate + His-Leu; inhibited by Trandolaprilat; rate law Inhibition; recombinant; pH 8.3, 37 °C; concentration(unknown compound) 1.7e-09 M, concentration(Trandolaprilat) 1e-10 to 5e-07 M, Ki(Trandolaprilat) 1.01e-09 ± 2.4e-10 M, concentration(Hip-His-Leu) 0.0005 M
  Hip-His-Leu + H2O => Hippurate + His-Leu; inhibited by Enalaprilat; rate law Inhibition; recombinant; pH 8.3, 37 °C; concentration(Hip-His-Leu) 0.0005 M, concentration(Enalaprilat) 1e-10 to 5e-07 M, Ki(Enalaprilat) 4.23e-09 ± 1e-10 M, concentration(unknown compound) 1.7e-09 M
  H2O + Hip-His-Leu => His-Leu + Hippurate; inhibited by Lisinopril; rate law Inhibition; recombinant; pH 8.3, 37 °C; concentration(Lisinopril) 1e-10 to 5e-07 M, Ki(Lisinopril) 6.59e-08 ± 5.8e-09 M, concentration(unknown compound) 1.7e-09 M, concentration(Hip-His-Leu) 0.0005 M
  Hip-His-Leu + H2O => Hippurate + His-Leu; inhibited by Fosinoprilat; rate law Inhibition; recombinant; pH 8.3, 37 °C; concentration(unknown compound) 1.7e-09 M, Ki(Fosinoprilat) 2.48e-08 ± 1.8e-09 M, concentration(Fosinoprilat) 1e-10 to 5e-07 M, concentration(Hip-His-Leu) 0.0005 M
Homo sapiens: peptidyl-dipeptidase A (EC 3.4.15.1).
  H2O + Hip-His-Leu => His-Leu + Hippurate; rate law Michaelis-Menten; pH 8.3, 37 °C; concentration(Hip-His-Leu) 0 to 0.005 M, concentration(unknown compound) 1.5e-10 M, kcat 408 s^-1, Km(Hip-His-Leu) 0.00154 M
  Hip-His-Leu + H2O => His-Leu + Hippurate; rate law Activation; pH 8.3, 37 °C; concentration(unknown compound) 3e-10 M, Activation constant(Cl-) 0.18 M, concentration(Hip-His-Leu) 0.001 M, concentration(Cl-) 0 to 1 M
  H2O + Hip-His-Leu => His-Leu + Hippurate; rate law Activation; pH 8.3, 37 °C; Activation constant(Cl-) 0.0014 M, concentration(unknown compound) 3e-10 M, concentration(Cl-) 0 to 1 M, concentration(Hip-His-Leu) 0.001 M
  H2O + Hip-His-Leu => His-Leu + Hippurate; rate law Activation; pH 8.3, 37 °C; concentration(Cl-) 0 to 1 M, concentration(unknown compound) 3e-10 M, concentration(Hip-His-Leu) 0.001 M, Activation constant(Cl-) 0.221 M
  Hip-His-Leu + H2O => Hippurate + His-Leu; rate law Competitive inhibition; recombinant; pH 8.3, 37 °C; concentration(unknown compound) 1e-10 M, concentration(Hip-His-Leu) 0.00025 M, Ki(Captopril) 1.3e-09 M
  Hip-His-Leu + H2O => Hippurate + His-Leu; rate law Competitive inhibition; recombinant; pH 8.3, 37 °C; concentration(Hip-His-Leu) 0.00025 M, Ki(Captopril) 8.9e-10 M, concentration(unknown compound) 1e-10 M
  Hip-His-Leu + H2O => Hippurate + His-Leu; rate law Competitive inhibition; recombinant; pH 8.3, 37 °C; concentration(Hip-His-Leu) 0.00025 M, concentration(unknown compound) 1e-10 M, Ki(Captopril) 1.11e-08 M
  H2O + Hip-His-Leu => His-Leu + Hippurate; rate law Competitive inhibition; recombinant; pH 8.3, 37 °C; concentration(Hip-His-Leu) 0.00025 M, concentration(unknown compound) 1e-10 M, Ki(Enalaprilat) 6.5e-10 M
  H2O + Hip-His-Leu => His-Leu + Hippurate; rate law Competitive inhibition; recombinant; pH 8.3, 37 °C; Ki(Lisinopril) 3.9e-10 M, concentration(Hip-His-Leu) 0.00025 M, concentration(unknown compound) 1e-10 M
  H2O + Hip-His-Leu => Hippurate + His-Leu; rate law Competitive inhibition; recombinant; pH 8.3, 37 °C; concentration(Hip-His-Leu) 0.00025 M, Ki(Lisinopril) 4.2e-09 M, concentration(unknown compound) 1e-10 M
  H2O + Hip-His-Leu => His-Leu + Hippurate; rate law Competitive inhibition; recombinant; pH 8.3, 37 °C; concentration(Hip-His-Leu) 0.00025 M, concentration(unknown compound) 1e-10 M, Ki(Trandolaprilat) 3.3e-10 M
Homo sapiens: peptidyl-dipeptidase A (EC 3.4.15.1). Source: Drosophila melanogaster angiotensin I-converting enzyme expressed in Pichia pastoris resembles the C domain of the mammalian homologue and does not require glycosylation for secretion and enzymic activity (PMID 8761461).
  Hip-His-Leu + H2O => Hippurate + His-Leu; rate law Michaelis-Menten; recombinant; pH 8.3, 37 °C; concentration(Hip-His-Leu) 0.00033 to 0.004 M, Km(Hip-His-Leu) 0.002 M, concentration(unknown compound) 1.5e-10 M, kcat 40 s^-1
  Hip-His-Leu + H2O => Hippurate + His-Leu; rate law Michaelis-Menten; recombinant; pH 8.3, 37 °C; concentration(unknown compound) 1.5e-10 M, kcat 99 s^-1, Km(Hip-His-Leu) 0.00162 M, concentration(Hip-His-Leu) 0.00033 to 0.004 M
Homo sapiens: peptidyl-dipeptidase A (EC 3.4.15.1), ACE (P12821). Source: Increased shedding of angiotensin-converting enzyme by a mutation identified in the stalk region (PMID 11076943).
  Hip-His-Leu + H2O => Hippurate + His-Leu; tissue plasma; cofactor Zn2+; rate law Michaelis-Menten; recombinant; pH 8.3, 37 °C; concentration(Hip-His-Leu) 0.00028 to 0.004 M, Vmax 5.667e-09 ± 1.333e-10 M s^-1, concentration(Zn2+) 0.01 M, Km(Hip-His-Leu) 0.00251 ± 0.00012 M
Homo sapiens: peptidyl-dipeptidase A (EC 3.4.15.1), ACE (P12821). Source: Deglycosylation, processing and crystallization of human testis angiotensin-converting enzyme (PMID 12542396).
  H2O + Hip-His-Leu => Hippurate + His-Leu; tissue testis; rate law Michaelis-Menten; recombinant; pH 8.3; Km(Hip-His-Leu) 0.0027 ± 0.00067 M, concentration(Hip-His-Leu) 0.0002 to 0.005 M, kcat 196 ± 23 s^-1, kcat/Km(Hip-His-Leu) 6.9e+04 M^-1 s^-1
  H2O + Hip-His-Leu => His-Leu + Hippurate; tissue testis
  H2O + Hip-His-Leu => Hippurate + His-Leu; tissue testis
  Hip-His-Leu + H2O => His-Leu + Hippurate; tissue testis
  H2O + Hip-His-Leu => His-Leu + Hippurate; tissue testis; inhibited by N-Butyldeoxynojirimycin
Homo sapiens: peptidyl-dipeptidase A (EC 3.4.15.1), ACE (P12821). Source: The two homologous domains of human angiotensin I-converting enzyme interact differently with competitive inhibitors (PMID 1320019).
  Hip-His-Leu + H2O => Hippurate + His-Leu; inhibited by Captopril; rate law Competitive inhibition; recombinant; pH 8.3, 37 °C; Ki(Captopril) 9.1e-10 M, concentration(unknown compound) 1e-10 M, concentration(Hip-His-Leu) 0.00025 M
  Hip-His-Leu + H2O => His-Leu + Hippurate; inhibited by Captopril; rate law Competitive inhibition; recombinant; pH 8.3, 37 °C; Ki(Captopril) 1.4e-09 M, concentration(Hip-His-Leu) 0.00025 M, concentration(unknown compound) 1e-10 M
  Hip-His-Leu + H2O => His-Leu + Hippurate; inhibited by Trandolaprilat; rate law Competitive inhibition; recombinant; pH 8.3, 37 °C; concentration(Hip-His-Leu) 0.00025 M, Ki(Trandolaprilat) 4.5e-11 M, concentration(unknown compound) 1e-10 M
  Hip-His-Leu + H2O => Hippurate + His-Leu; inhibited by Enalaprilat; rate law Competitive inhibition; recombinant; pH 8.3, 37 °C; concentration(unknown compound) 1e-10 M, concentration(Hip-His-Leu) 0.00025 M, Ki(Enalaprilat) 2.6e-09 M
  H2O + Hip-His-Leu => His-Leu + Hippurate; inhibited by Lisinopril; rate law Competitive inhibition; recombinant; pH 8.3, 37 °C; concentration(Hip-His-Leu) 0.00025 M, concentration(unknown compound) 1e-10 M, Ki(Lisinopril) 4.4e-09 M
  Hip-His-Leu + H2O => Hippurate + His-Leu; inhibited by Trandolaprilat; rate law Competitive inhibition; recombinant; pH 8.3, 37 °C; concentration(Hip-His-Leu) 0.00025 M, Ki(Trandolaprilat) 3.1e-10 M, concentration(unknown compound) 1e-10 M
  H2O + Hip-His-Leu => Hippurate + His-Leu; inhibited by Enalaprilat; rate law Competitive inhibition; recombinant; pH 8.3, 37 °C; concentration(unknown compound) 1e-10 M, concentration(Hip-His-Leu) 0.00025 M, Ki(Enalaprilat) 3.1e-09 M
  Hip-His-Leu + H2O => His-Leu + Hippurate; inhibited by Enalaprilat; rate law Competitive inhibition; recombinant; pH 8.3, 37 °C; concentration(Hip-His-Leu) 0.00025 M, Ki(Enalaprilat) 6.3e-10 M, concentration(unknown compound) 1e-10 M
  Hip-His-Leu + H2O => Hippurate + His-Leu; inhibited by Lisinopril; rate law Competitive inhibition; recombinant; pH 8.3, 37 °C; Ki(Lisinopril) 2.4e-10 M, concentration(Hip-His-Leu) 0.00025 M, concentration(unknown compound) 1e-10 M
  H2O + Hip-His-Leu => His-Leu + Hippurate; inhibited by Trandolaprilat; rate law Competitive inhibition; recombinant; pH 8.3, 37 °C; Ki(Trandolaprilat) 2.9e-11 M, concentration(unknown compound) 1e-10 M, concentration(Hip-His-Leu) 0.00025 M
  Hip-His-Leu + H2O => Hippurate + His-Leu; inhibited by Enalaprilat; rate law Competitive inhibition; recombinant; pH 8.3, 37 °C; concentration(unknown compound) 1e-10 M, Ki(Enalaprilat) 7.8e-09 M, concentration(Hip-His-Leu) 0.00025 M
  Hip-His-Leu + H2O => Hippurate + His-Leu; inhibited by Lisinopril; rate law Competitive inhibition; recombinant; pH 8.3, 37 °C; Ki(Lisinopril) 2.7e-09 M, concentration(Hip-His-Leu) 0.00025 M, concentration(unknown compound) 1e-10 M
  Hip-His-Leu + H2O => Hippurate + His-Leu; inhibited by Trandolaprilat; rate law Competitive inhibition; recombinant; pH 8.3, 37 °C; Ki(Trandolaprilat) 2.2e-10 M, concentration(unknown compound) 1e-10 M, concentration(Hip-His-Leu) 0.00025 M
  H2O + Hip-His-Leu => His-Leu + Hippurate; inhibited by Trandolaprilat
  H2O + Hip-His-Leu => Hippurate + His-Leu; inhibited by Trandolaprilat
  Hip-His-Leu + H2O => His-Leu + Hippurate; inhibited by Trandolaprilat
Homo sapiens: peptidyl-dipeptidase A (EC 3.4.15.1), ACE (P12821). Source: Expression and characterization of recombinant human angiotensin I-converting enzyme. Evidence for a C-terminal transmembrane anchor and for a proteolytic processing of the secreted recombinant and plasma enzymes (PMID 1848554).
  Hip-His-Leu + H2O => His-Leu + Hippurate; activated by NaCl; rate law Michaelis-Menten; recombinant; pH 8.3, 37 °C; Km(Hip-His-Leu) 0.00154 M, kcat 408 s^-1, concentration(NaCl) 0.3 M
  H2O + Hip-His-Leu => Hippurate + His-Leu; tissue kidney; activated by NaCl; rate law Michaelis-Menten; pH 8.3, 37 °C; Km(Hip-His-Leu) 0.00161 M, concentration(NaCl) 0.3 M, kcat 414 s^-1
  H2O + Hip-His-Leu => Hippurate + His-Leu; activated by NaCl; recombinant; pH 8.3, 37 °C; Activation constant(NaCl) 0.18 M, concentration(NaCl) 0 to 1 M, concentration(Hip-His-Leu) 0.001 M
  H2O + Hip-His-Leu => His-Leu + Hippurate; tissue kidney; activated by NaCl; pH 8.3, 37 °C; concentration(NaCl) 0 to 1 M, Activation constant(NaCl) 0.18 M, concentration(Hip-His-Leu) 0.001 M
  Hip-His-Leu + H2O => His-Leu + Hippurate; activated by NaCl; inhibited by Captopril
  H2O + Hip-His-Leu => Hippurate + His-Leu; tissue kidney; activated by NaCl; inhibited by Captopril
  Hip-His-Leu + H2O => Hippurate + His-Leu; activated by NaCl; inhibited by Enalaprilat
  Hip-His-Leu + H2O => His-Leu + Hippurate; tissue kidney; activated by NaCl; inhibited by Enalaprilat
  Hip-His-Leu + H2O => Hippurate + His-Leu; activated by NaCl; rate law Michaelis-Menten; recombinant; pH 8.3, 37 °C; concentration(NaCl) 0.3 M, Km(Hip-His-Leu) 0.00154 M, kcat 360 s^-1
  Hip-His-Leu + H2O => His-Leu + Hippurate; activated by NaCl
  Hip-His-Leu + H2O => His-Leu + Hippurate; activated by NaCl; recombinant; pH 8.3, 37 °C; concentration(Hip-His-Leu) 0.001 M, concentration(NaCl) 0 to 1 M, Activation constant(NaCl) 0.185 M
Homo sapiens: peptidyl-dipeptidase A (EC 3.4.15.1), ACE (P12821). Source: The two homologous domains of human angiotensin I-converting enzyme are both catalytically active (PMID 1851160).
  H2O + Hip-His-Leu => Hippurate + His-Leu; rate law Michaelis-Menten; pH 8.3, 37 °C; Km(Hip-His-Leu) 0.00198 M, concentration(unknown compound) 1.5e-10 M, concentration(Hip-His-Leu) 0 to 0.005 M
  H2O + Hip-His-Leu => His-Leu + Hippurate
  Hip-His-Leu + H2O => Hippurate + His-Leu; rate law Michaelis-Menten; pH 8.3, 37 °C; Km(Hip-His-Leu) 0.002 M, concentration(unknown compound) 1.5e-10 M, concentration(Hip-His-Leu) 0 to 0.005 M
  Hip-His-Leu + H2O => His-Leu + Hippurate
  H2O + Hip-His-Leu => Hippurate + His-Leu
  Hip-His-Leu + H2O => His-Leu + Hippurate; activated by Cl-
Homo sapiens: peptidyl-dipeptidase A (EC 3.4.15.1), ACE (P12821). Source: Identification of two active site residues in human angiotensin I-converting enzyme (PMID 7961923).
  Hip-His-Leu + H2O => His-Leu + Hippurate; rate law Michaelis-Menten; pH 8.3, 37 °C; concentration(Hip-His-Leu) 0.00033 to 0.004 M, kcat 99 ± 6 s^-1, kcat/Km(Hip-His-Leu) 6.11e+04 M^-1 s^-1, Km(Hip-His-Leu) 0.00162 ± 7e-05 M
  H2O + Hip-His-Leu => His-Leu + Hippurate
  Hip-His-Leu + H2O => Hippurate + His-Leu
  Hip-His-Leu + H2O => Hippurate + His-Leu; inhibited by Trandolaprilat; rate law Competitive inhibition (tight-binding); pH 8.3, 37 °C; Ki(Trandolaprilat) 5.4e-11 ± 5e-12 M, concentration(Trandolaprilat) 1e-12 to 1e-06 M, concentration(Hip-His-Leu) 0.00025 M
  H2O + Hip-His-Leu => His-Leu + Hippurate; inhibited by Trandolaprilat
  Hip-His-Leu + H2O => Hippurate + His-Leu; inhibited by Trandolaprilat
  Hip-His-Leu + H2O => His-Leu + Hippurate; inhibited by Trandolaprilat
  H2O + Hip-His-Leu => Hippurate + His-Leu; inhibited by Trandolaprilat
Oryctolagus cuniculus: peptidyl-dipeptidase A (EC 3.4.15.1), ACE (P12822). Source: A rapid and sensitive fluorescence assay for angiotensin-converting enzyme (PMID 210690).
  Hip-His-Leu + H2O => Hippurate + His-Leu; tissue lung; rate law Michaelis-Menten; pH 8.3, 37 °C; kcat 258.3 s^-1, Km(Hip-His-Leu) 0.0024 M, concentration(unknown compound) 0.0002 mg/ml, concentration(Hip-His-Leu) 0 to 0.005 M
Oryctolagus cuniculus: peptidyl-dipeptidase A (EC 3.4.15.1), ACE (P12822). Source: Rabbit pulmonary angiotensin-converting enzyme: the NH2-terminal fragment with enzymatic activity and its formation from the native enzyme by NH4OH treatment (PMID 6314908).
  Hip-His-Leu + H2O => His-Leu + Hippurate; tissue lung; rate law Michaelis-Menten; pH 8.3, 37 °C; specific enz. activity 0.001333 mol s^-1 g^-1, Vmax 0.001667 mol s^-1 g^-1, concentration(Hip-His-Leu) 0 to 0.005 M, Km(Hip-His-Leu) 0.0026 M
  Hip-His-Leu + H2O => His-Leu + Hippurate; tissue lung; rate law Michaelis-Menten; pH 8.3, 37 °C; Km(Hip-His-Leu) 0.0028 M, Vmax 0.00035 mol s^-1 g^-1, concentration(Hip-His-Leu) 0 to 0.005 M, specific enz. activity 0.0003 mol s^-1 g^-1
Oryctolagus cuniculus: peptidyl-dipeptidase A (EC 3.4.15.1), ACE (P12822). Source: Mutations in two specific residues of testicular angiotensin-converting enzyme change its catalytic properties (PMID 7902354).
  H2O + Hip-His-Leu => His-Leu + Hippurate; tissue testis; cofactor Zn2+; rate law Michaelis-Menten; recombinant; pH 8.3, 37 °C; kcat/Km(Hip-His-Leu) 2.27e+05 M^-1 s^-1, concentration(Hip-His-Leu) 0.0004 to 0.005 M, Km(Hip-His-Leu) 0.0006 M, kcat 136 s^-1
  Hip-His-Leu + H2O => Hippurate + His-Leu; tissue testis; cofactor Zn2+
  Hip-His-Leu + H2O => His-Leu + Hippurate; tissue testis; cofactor Zn2+
  H2O + Hip-His-Leu => His-Leu + Hippurate; tissue testis; inhibited by Lisinopril; cofactor Zn2+; rate law Competitive inhibition; recombinant; pH 8.3, 25 °C; Ki(Lisinopril) 9e-11 M, concentration(Hip-His-Leu) 0.0004 to 0.005 M, concentration(Lisinopril) 0.0005 to 0.2 M
  H2O + Hip-His-Leu => Hippurate + His-Leu; tissue testis; inhibited by Lisinopril; cofactor Zn2+
  H2O + Hip-His-Leu => His-Leu + Hippurate; tissue testis; inhibited by Lisinopril; cofactor Zn2+
  Hip-His-Leu + H2O => His-Leu + Hippurate; tissue testis; inhibited by Lisinopril; cofactor Zn2+